Relations of Homo sapiens OR13J1 in Comparative Toxicogenomics Database, through Pathway Commons

OR13J1 is affected by Resveratrol [PMID 23557933]; benzo[a]pyrene [PMID 27901495].